AGPS (Homo sapiens): relations recorded in Recon X
These relations were computed from reaction records, so a cited paper may support only one of the underlying steps.

AGPS catalyses a step that follows the step catalysed by GNPAT [PMID 8186247, 9459311, 9536089].
AGPS controls consumption of acylglycerone phosphate.